D-galactose detoxification

Source: MetaCyc pathway diagram

Identifier: PWY-3821

Processes:
1. α-D-galactose + ATP <=> H+ + α-D-galactose 1-phosphate + ADP
   catalysed by: GalK (needs or is activated by Mg2+, 2-mercaptoethanol); galactokinase [cytoplasm]; galactokinase; GalK; galactokinase (needs or is activated by Mg2+, Co2+, Mn2+) (inhibited by Hg2+, α-D-galactose 1-phosphate, ADP, Zn2+, Cu2+)
2. UTP + H+ + α-D-galactose 1-phosphate <=> diphosphate + UDP-α-D-galactose
   catalysed by: UDP-L-arabinose pyrophosphorylase [multifunctional]; UDP-sugar pyrophosphorylase; GalT; UDP-galactose/glucose pyrophosphorylase; UDP-galactose pyrophosphorylase (inhibited by diphosphate); UDP-glucose pyrophosphorylase / UDP-galactose pyrophosphorylase
3. UDP-α-D-galactose <=> UDP-α-D-glucose
   catalysed by: UDP-glucose 4-epimerase (needs or is activated by NAD+) (inhibited by UDP-α-D-glucuronate, NADH, NADPH, UDP-L-arabinose, UDP, UDP-α-D-xylose, UDP-N-acetyl-α-D-glucosamine); GalE (needs or is activated by NAD+) (inhibited by P1-uridyl-P2-phenyl diphosphate, UDP-6-deoxy-α-D-galactose, UMP, uridine-5'-diphosphate bromoacetol, P1-uridyl-P2-methyl diphosphate, uridine-5'-diphosphate chloroacetol, 8-anilinonaphthalenesulfonate, p-(bromoacetamido)phenyl uridyl pyrophosphate); GalE; UDP-glucose 4-epimerase; UDP-galactose 4-epimerase (needs or is activated by NAD+) (inhibited by NADH); UDP-galactose 4-epimerase; UgeA [cytoplasm]; Rv3634c
